Siroheme biosynthesis in Xylella fastidiosa (strain M12)

Class: Porphyrin-containing compound metabolism

Sub-pathway: precorrin-2 from uroporphyrinogen III
Step 1 of 1: Siroheme synthase, gene cysG (Xfasm12_2018), UniProt B0U4X0, EC 2.1.1.107, 1.3.1.76, 4.99.1.4
  uroporphyrinogen III + 2 S-adenosyl-L-methionine = precorrin-2 + 2 S-adenosyl-L-homocysteine + H(+) [RHEA:32459]
  precorrin-2 + NAD(+) = sirohydrochlorin + NADH + 2 H(+) [RHEA:15613]
  siroheme + 2 H(+) = sirohydrochlorin + Fe(2+) [RHEA:24360]
  Function: Multifunctional enzyme that catalyzes the SAM-dependent methylations of uroporphyrinogen III at position C-2 and C-7 to form precorrin-2 via precorrin-1. Then it catalyzes the NAD-dependent ring dehydrogenation of precorrin-2 to yield sirohydrochlorin. Finally, it catalyzes the ferrochelation of sirohydrochlorin to yield siroheme.
  Evidence for the pathway: by sequence model

Sub-pathway: sirohydrochlorin from precorrin-2
Step 1 of 1: Siroheme synthase, gene cysG (Xfasm12_2018), UniProt B0U4X0, EC 2.1.1.107, 1.3.1.76, 4.99.1.4
  uroporphyrinogen III + 2 S-adenosyl-L-methionine = precorrin-2 + 2 S-adenosyl-L-homocysteine + H(+) [RHEA:32459]
  precorrin-2 + NAD(+) = sirohydrochlorin + NADH + 2 H(+) [RHEA:15613]
  siroheme + 2 H(+) = sirohydrochlorin + Fe(2+) [RHEA:24360]
  Function: Multifunctional enzyme that catalyzes the SAM-dependent methylations of uroporphyrinogen III at position C-2 and C-7 to form precorrin-2 via precorrin-1. Then it catalyzes the NAD-dependent ring dehydrogenation of precorrin-2 to yield sirohydrochlorin. Finally, it catalyzes the ferrochelation of sirohydrochlorin to yield siroheme.
  Evidence for the pathway: by sequence model

Sub-pathway: siroheme from sirohydrochlorin
Step 1 of 1: Siroheme synthase, gene cysG (Xfasm12_2018), UniProt B0U4X0, EC 2.1.1.107, 1.3.1.76, 4.99.1.4
  uroporphyrinogen III + 2 S-adenosyl-L-methionine = precorrin-2 + 2 S-adenosyl-L-homocysteine + H(+) [RHEA:32459]
  precorrin-2 + NAD(+) = sirohydrochlorin + NADH + 2 H(+) [RHEA:15613]
  siroheme + 2 H(+) = sirohydrochlorin + Fe(2+) [RHEA:24360]
  Function: Multifunctional enzyme that catalyzes the SAM-dependent methylations of uroporphyrinogen III at position C-2 and C-7 to form precorrin-2 via precorrin-1. Then it catalyzes the NAD-dependent ring dehydrogenation of precorrin-2 to yield sirohydrochlorin. Finally, it catalyzes the ferrochelation of sirohydrochlorin to yield siroheme.
  Evidence for the pathway: by sequence model
